EC 4.4.1.16: selenocysteine lyase (BRENDA) (part 2 of 2)

Seale, L.A.; Hashimoto, A.C.; Kurokawa, S.; Gilman, C.L.; Seyedali, A.; Bellinger, F.P.; Raman, A.V.; Berry, M.J. Disruption of the selenocysteine lyase-mediated selenium recycling pathway leads to metabolic syndrome in mice (2012), Mol. Cell. Biol., 32, 4141-4154.
Organisms: Mus musculus
Natural substrates and products: L-selenocysteine + reduced acceptor -> selenide + L-alanine + acceptor
Function: malfunction (disruption of the selenocysteine lyase-mediated selenium recycling pathway leads to metabolic syndrome in mice affecting hepatic glucose and lipid homeostasis. Mice lacking the enzyme and raised on an Se-adequate diet exhibit hyperinsulinemia, hyperleptinemia, glucose intolerance, and hepatic steatosis, with increased hepatic oxidative stress, but maintain selenoprotein levels and circulating Se status. Insulin challenge of enyme KO mice results in attenuated Akt phosphorylation but does not decrease phosphorylation levels of AMP kinase alpha. Upon dietary Se restriction, enzyme KO animals develop several characteristics of metabolic syndrome, such as obesity, fatty liver, and hypercholesterolemia, with aggravated hyperleptinemia, hyperinsulinemia, and glucose intolerance. Hepatic glutathione peroxidase 1 and selenoprotein S production and circulating selenoprotein P levels are significantly diminished. Enzyme disruption increases the levels of insulin-signaling inhibitor insulin signaling inhibitor protein phosphatase 1B); physiological function (the enzyme is involved in Sec decomposition to salvage Se, e.g. from plasma glutathione peroxidase 3 and Sepp1 proteins, for selenoprotein production. Because insulin signaling inhibitor protein phosphatase 1B expression is regulated by Se levels, it is also possible that the hepatic Se decline in enzyme KO mice is driving the expression of insulin signaling inhibitor protein phosphatase 1B, suggesting that Se derived from Sec decomposition participates in insulin signaling inhibitor protein phosphatase 1B regulation)
Source tissue: kidney; liver; testis
Variants: construction of enzyme knockout mice, phenotype, overview
Names used: SCL; Scly

Johansson, A.L.; Collins, R.; Arner, E.S.; Brzezinski, P.; Hoegbom, M. Biochemical discrimination between selenium and sulfur 2: mechanistic investigation of the selenium specificity of human selenocysteine lyase (2012), PLoS ONE, 7, e30528.
Organisms: Homo sapiens
Protein: SCLY (Q96I15)
Reaction and mechanism: L-selenocysteine + reduced acceptor = selenide + L-alanine + acceptor (reaction mechanism and mechanism of substrate recognition, model, overview. A pyridoxal 5'-phosphate-substrate intermediate is attacked by a deprotonated active site Cys, producing the protein-bound persulfide or sulfoselenide, formation of the external Cys-aldimine intermediate.)
Natural substrates and products: L-selenocysteine + reduced acceptor -> selenide + L-alanine + acceptor
Substrates and products: the enzyme is specific for L-selenocysteine versus L-cysteine, substrate specificity for selenium and sulfur is determined by a single residue, Asp246, in human selenocysteine lyase, chemical basis for and mechanism of the enzyme's substrate discrimination of wild-type enzyme and mutant D146K/H389T, overview. The wild-type reaction with Cys is a single-turnover reaction, producing a dead-end protein adduct
Cofactors: pyridoxal 5'-phosphate
Variants: D146K (site-directed mutagenesis, the mutant variant shows loss of selenocysteine specificity and appearance of cysteine desulfurase activity); D146K/H389T (site-directed mutagenesis,the mutant variant shows loss of selenocysteine specificity and appearance of cysteine desulfurase activity to a higher extent)
Cloning: recombinant expression of N-terminally His6-tagged wild-type and mutant enzymes in Escherichia coli strain BL21(DE3)
Purification: recombinant N-terminally His6-tagged wild-type and mutant enzymes from Escherichia coli strain BL21(DE3) by nickel affinity chromatography and gel filtration, followed by tag cleavage through TEV protease, another step of nickel affinity chromatography, and dialysis
Names used: SCL

Collins, R.; Johansson, A.L.; Karlberg, T.; Markova, N.; van den Berg, S.; Olesen, K.; Hammarstroem, M.; Flores, A.; Schueler, H.; Schiavone, L.H.; Brzezinski, P.; Arner, E.S.; Hoegbom, M. Biochemical discrimination between selenium and sulfur 1: a single residue provides selenium specificity to human selenocysteine lyase (2012), PLoS ONE, 7, e30581.
Organisms: Homo sapiens
Protein: SCLY (Q96I15)
Natural substrates and products: L-selenocysteine + reduced acceptor -> selenide + L-alanine + acceptor
Substrates and products: the enzyme is specific for L-selenocysteine versus L-cysteine, substrate specificity for selenium and sulfur is determined by a single residue, Asp246, in human selenocysteine lyase
Cofactors: pyridoxal 5'-phosphate
Function: the enzyme adopts the canonical fold type I structure of pyridoxal 5'-phosphate enzymes with an active site cysteine, C388
Variants: D146K (site-directed mutagenesis, the mutant variant shows loss of selenocysteine specificity and appearance of cysteine desulfurase activity); D146K/H389T (site-directed mutagenesis,the mutant variant shows loss of selenocysteine specificity and appearance of cysteine desulfurase activity to a higher extent); H389T (site-directed mutagenesis, the mutant variant shows loss of selenocysteine specificity and appearance of cysteine desulfurase activity); V256S (site-directed mutagenesis, the mutant variant shows loss of selenocysteine specificity and appearance of cysteine desulfurase activity)
pH optimum: 8.5 (assay at)
Temperature optimum: 37 °C (assay at)
Thermal stability: 80 °C (purified enzyme, pH 8.5, 2 min, inactivation)
Crystal structure: purified enzyme in dimeric and tetrameric forms, sitting drop vapour diffusion method, 100 nl of 17 mg/ml protein solution with 100 nl of well solution 1 containing 100 mM HEPES, pH 6.7, and 10% PEG 6000, or well solution 2 containing 50 mM HEPES, pH 8.1, 200 mM ammonium nitrate and 25% PEG 3350, 20°C, 3 days or 7 days, respectively, X-ray diffraction structure determination and analysis of the two crystals forms at 2.1 A and 1.8 A resolution, respectively, modeling of dimeric enzyme complexed with pyridoxal 5'-phosphate
Cloning: sequence comparisons, recombinant expression of N-terminally His6-tagged wild-type and mutant enzymes in Escherichia coli strain BL21(DE3)
Purification: recombinant N-terminally His6-tagged wild-type and mutant enzymes from Escherichia coli strain BL21(DE3) by nickel affinity chromatography and gel filtration, followed by tag cleavage through TEV protease, another step of nickel affinity chromatography, and dialysis
Names used: SCL; Sec lyase

Scortecci, J.F.; Serrao, V.H.B.; Fernandes, A.F.; Basso, L.G.M.; Gutierrez, R.F.; Araujo, A.P.U.; Neto, M.O.; Thiemann, O.H. Initial steps in selenocysteine biosynthesis The interaction between selenocysteine lyase and selenophosphate synthetase (2020), Int. J. Biol. Macromol., 156, 18-26 .
Organisms: Escherichia coli
Natural substrates and products: L-selenocysteine + reduced acceptor -> selenide + L-alanine + acceptor
Function: metabolism (the enzyme is involved in selenocysteine biosynthesis. The interaction between selenocysteine lyase and selenophosphate synthetase occurs with a stoichiometry of 1:1)
Names used: CsdB; selenocysteine lyase

Oikawa, T.; Okajima, K.; Yamanaka, K.; Kato, S. First enzymological characterization of selenocysteine beta-lyase from a lactic acid bacterium, Leuconostoc mesenteroides (2022), Amino Acids, 54, 787-798.
Organisms: Leuconostoc mesenteroides, Leuconostoc mesenteroides LK-151
Protein: LEUM_2036 (Q03UL6) (cf EC 2.8.1.7) [Leuconostoc mesenteroides, Leuconostoc mesenteroides LK-151]
Natural substrates and products: L-selenocysteine + reduced acceptor -> selenide + L-alanine + acceptor [Leuconostoc mesenteroides, Leuconostoc mesenteroides LK-151]
Substrates and products: DL-selenocysteine + reduced acceptor -> ? (97% activity compared to L-selenocysteine) [Leuconostoc mesenteroides, Leuconostoc mesenteroides LK-151]; L-cysteine + reduced acceptor -> ? (17% activity compared to L-selenocysteine) [Leuconostoc mesenteroides, Leuconostoc mesenteroides LK-151]; L-cysteine sulfinic acid + reduced acceptor -> SO2 + L-alanine + acceptor (11% activity compared to L-selenocysteine) [Leuconostoc mesenteroides, Leuconostoc mesenteroides LK-151]; L-selenocysteine + reduced acceptor -> selenide + L-alanine + acceptor (highly preferred substrate, 100% activity) [Leuconostoc mesenteroides, Leuconostoc mesenteroides LK-151]
Cofactors: pyridoxal 5'-phosphate [Leuconostoc mesenteroides]
Inhibitors (-): Al3+ [Leuconostoc mesenteroides]; Ca2+ [Leuconostoc mesenteroides]; Cu2+ (strong inhibition) [Leuconostoc mesenteroides]; D-penicillamine (strong inhibition) [Leuconostoc mesenteroides]; DL-Penicillamine (strong inhibition) [Leuconostoc mesenteroides]; Hg2+ [Leuconostoc mesenteroides]; hydroxylamine (complete inhibition at 1 mM) [Leuconostoc mesenteroides]; iodoacetic acid (complete inhibition at 1 mM) [Leuconostoc mesenteroides]; L-Penicillamine (strong inhibition) [Leuconostoc mesenteroides]; Mn2+ [Leuconostoc mesenteroides]; Semicarbazide (complete inhibition at 1 mM) [Leuconostoc mesenteroides]
KM: 2.58 mM for L-selenocysteine (at pH 6.5 and 37°C) [Leuconostoc mesenteroides]
kcat: 1.8 s-1 for L-selenocysteine (at pH 6.5 and 37°C) [Leuconostoc mesenteroides]
Specific activity: 0.09 µmol/min/mg (cell-free extract, at pH 6.5 and 37°C) [Leuconostoc mesenteroides]; 0.26 µmol/min/mg (after 3fold purification, at pH 6.5 and 37°C) [Leuconostoc mesenteroides]
Function: metabolism (the enzyme is involved in supplying elemental selenium from L-selenocysteine to selenoproteins) [Leuconostoc mesenteroides]
Variants: C362A (the mutant shows 70% activity compared to the wild type enzyme) [Leuconostoc mesenteroides]; E250A/C362A (the mutant shows 68% activity compared to the wild type enzyme) [Leuconostoc mesenteroides]; H119A (the mutant shows 7% activity compared to the wild type enzyme) [Leuconostoc mesenteroides]; H119A/C362A (inactive) [Leuconostoc mesenteroides]; R377A (inactive) [Leuconostoc mesenteroides]
Subunits: homodimer (2 * 47500, SDS-PAGE) [Leuconostoc mesenteroides]
pH optimum: 6.5 [Leuconostoc mesenteroides]
pH range: 6.5-7.5 (the enzyme shows more than 60% activity at pH 6.5 and 7.5) [Leuconostoc mesenteroides]
Temperature optimum: 37 °C [Leuconostoc mesenteroides]
Temperature range: 37-45 °C (the enzyme shows more than 50% activity at 37-45°C) [Leuconostoc mesenteroides]
pH stability: 6.5-7.5 (the enzyme remains stable after 24 h at pH 6.5-7.5) [Leuconostoc mesenteroides]
Thermal stability: 37-45 °C (the enzyme remains stable from 37-45°C for 1 h) [Leuconostoc mesenteroides]
Cloning: expressed in Escherichia coli Rosetta(DE3) cells [Leuconostoc mesenteroides]
Names used: SCL [Leuconostoc mesenteroides]; selenocysteine beta-lyase [Leuconostoc mesenteroides]
kcat/KM Value [1/(mM*s)]: 0.7 (at pH 6.5 and 37°C) [Leuconostoc mesenteroides]